# Chlorphenesin carbamate
KEGG compound C07930

Properties:
- Formula: C10H12ClNO4
- Exact mass: 245.0455
- Mol weight: 245.66

Comment:
- Same as: D00770

Cross-references:
- CAS: 886-74-8
- PubChem: 10132
- ChEBI: 3643
- J-GLOBAL: J7.158G
